# NPC5, non-specific phospholipase C5 (Arabidopsis thaliana)

Lipid-related gene in the LIPID MAPS Proteome Database (LMP010682). Gene ID 821241. UniProt Q9S816.

Synonyms: non-specific phospholipase C5; NPC5; T21P5.4
Alternate names: non-specific phospholipase C5
EC Number: 3.1.4.3
Summary: Encodes a nonspecific phospholipase C. Located in the cytosol. Involved in the conversion of phospholipids to glycolipids under phosphate deprivation conditions.
Catalytic Activity: A phosphatidylcholine + H(2)O = 1,2-diacyl-sn- glycerol + phosphocholine.
Disruption Phenotype: No visible phenotype under normal growth conditions, but mutant plants accumulates reduced levels of digalactosyldiacylglycerol (DGDG) during phosphate limitation. {ECO:0000269 PubMed:18564386}.
Function: Non-specific phospholipase C (PLC) which assumes minor PLC activity during inorganic phosphate starvation. Can hydrolyze both phosphatidylcholine (PC) and phosphatidylethanolamine (PE). Required for normal accumulation of digalactosyldiacylglycerol (DGDG) during phosphate limitation and may contribute to the conversion of phospholipids to diacylglycerol, the substrate for galactolipid synthesis. {ECO:0000269 PubMed:18564386}.
Induction: Slightly induced by inorganic phosphate deprivation. {ECO:0000269 PubMed:15618226, ECO:0000269 PubMed:18564386}.
Similarity: Belongs to the bacterial phospholipase C family. {ECO:0000305}.
Subcellular Location: Cytoplasm, cytosol {ECO:0000269 PubMed:18564386}.
Tissue Specificity: Specifically expressed in flowers. {ECO:0000269 PubMed:20507939}.
KEGG pathways: Ether lipid metabolism; Glycerophospholipid metabolism; Inositol phosphate metabolism; Metabolic pathways
GO function: phosphatidylcholine phospholipase C activity (IEA); phospholipase C activity (IDA)
GO process: cellular response to phosphate starvation (IMP); glycolipid biosynthetic process (IMP); phospholipid catabolic process (IMP)
GO component: cytosol (IDA)
Domains: Alkaline-phosphatase-like, core domain; Phosphoesterase